PDIA3 (Homo sapiens): relations recorded in Comparative Toxicogenomics Database
This database curates links between chemicals and genes. Its gene-to-gene pairs are inferred by rule, often only because both genes are linked to the same chemical, so the cited papers may not show a direct effect.

PDIA3 has its state changed by ALDH2 [PMID 18232660, 25263579]; APP [PMID 17964426, 18232660]; ATOX1 [PMID 14534351, 15359738, 32278528]; ATP7A [PMID 11350187, 14534351, 14985339, 15359738, 15467011, 15923132 and 6 more]; ATP7B [PMID 14534351, 15359738, 16549536, 24368744, 24522273, 32278528]; BGN [PMID 18232660, 35234341]; CA1 [PMID 14534351, 23720494]; CLDN3 [PMID 14534351, 15359738, 23053666]; CLDN4 [PMID 14534351, 15359738, 23053666]; CP [PMID 12572680, 18232660]; EGF [PMID 1502195, 14534351]; HSPA1B [PMID 14534351, 16513158]; IFNA1 [PMID 14534351, 16005709]; IFNA13 [PMID 14534351, 16005709]; IFNG [PMID 14534351, 19306086]; IL1A [PMID 1502195, 9278552, 14534351]; IL1B [PMID 1502195, 14534351]; IL6 [PMID 14534351, 16513158, 20471814, 21333594]; LEP [PMID 10965932, 14534351]; MCOLN1 [PMID 14534351, 20864526]; MIR182 [PMID 14534351, 22045813]; MIR183 [PMID 14534351, 22045813]; MIR96 [PMID 14534351, 22045813]; MTHFR [PMID 14534351, 15359738, 24583748]; NBDY [PMID 14534351, 23720494].
PDIA3 has its state changed by NGB [PMID 14534351, 19154338]; OGA; OTUB1 [PMID 18232660, 35234341]; PPCDC [PMID 14534351, 23720494]; PSEN1 [PMID 14534351, 21239495]; SCO1 [PMID 14534351, 15359738, 21563821]; SCO2 [PMID 14534351, 15359738, 21563821, 23345593]; SELENBP1 [PMID 14534351, 15359738, 23720494]; SLC11A2 [PMID 14534351, 19306086]; SLC30A1 [PMID 14534351, 18615482]; SLC30A2 [PMID 14534351, 17065149, 17126599, 17349999, 19494234, 19496757]; SLC30A3 [PMID 14534351, 17349999]; SLC30A5 [PMID 14534351, 17234632]; SLC30A8 [PMID 14534351, 16984975]; SLC31A1 [PMID 14534351, 15359738, 25594011, 32278528]; SLC31A2 [PMID 14534351, 15359738, 24522273]; SLC39A1 [PMID 11301334, 12888280, 14525987, 14534351, 15322118, 17126599 and 1 more]; SLC39A4 [PMID 12801924, 14534351, 14709598, 15322118, 17126599, 17202136]; SLC39A6 [PMID 12839489, 14534351, 17126599, 18272141]; SLC39A8 [PMID 14534351, 18390834]; SLC7A11 [PMID 18232660, 35234341]; SMIM1 [PMID 14534351, 15359738, 23720494]; TNF [PMID 7532385, 14534351, 16513158, 19306086]; TRPM7 [PMID 14534351, 30770447]; TRPV5 [PMID 14534351, 23968883].
PDIA3 has its state changed by TRPV6 [PMID 14534351, 21146870].
PDIA3 is affected by (-)-epigallocatechin 3-gallate [PMID 31195006]; 17beta-hydroxy-17-methylestra-4,9,11-trien-3-one [PMID 17152098]; 17beta-hydroxy-5alpha-androstan-3-one [PMID 29581250]; 4,4'-sulfonyldiphenol [PMID 34186270]; 4-hydroxynon-2-enal; 4-hydroxyphenyl retinamide [PMID 17353921]; Arsenic [PMID 19818359]; Arsenic Trioxide [PMID 19364129]; Bisphenol B [PMID 34186270]; CD437 [PMID 12958071]; Copper; Enterolactone [PMID 19167446]; L-ascorbic acid [PMID 17353921]; Lactic Acid [PMID 30851411]; N(alpha)-methyl-L-tryptophan [PMID 31054353]; N-methyl-4-phenylpyridinium [PMID 24675778]; Resveratrol [PMID 23255428, 24802182]; Rosiglitazone [PMID 19556978]; Zinc deficiency; all-trans-retinoic acid [PMID 33167477]; aristolochic acid A [PMID 33212167]; arsenite(3-) [PMID 20196163]; azaspiracid [PMID 28939011]; benzatropine [PMID 34122009]; benzo[a]pyrene [PMID 27901495].
PDIA3 is affected by benzo[a]pyrene diol epoxide I [PMID 20018196]; bisphenol A [PMID 30903817, 32145629, 33376534, 34186270, 35999755]; bisphenol F [PMID 34186270]; cadmium atom [PMID 33040242]; cadmium dichloride [PMID 24419708]; caffeine [PMID 35688186]; clozapine [PMID 34122009]; copper(II) oxide [PMID 25470785]; copper(II) sulfate [PMID 19549813]; coumestrol [PMID 19167446]; curcumin [PMID 29723631]; cyclosporin A [PMID 20106945, 21163907, 21632981, 25047351, 25270620, 25562108 and 1 more]; dopamine [PMID 24675778]; enzyme inhibitor [PMID 23301498]; hydrogen peroxide [PMID 18603805]; ivermectin [PMID 32959892]; lead(II) chloride [PMID 24419708]; microcystin RR [PMID 19111056]; ochratoxin A [PMID 26861962]; ozone [PMID 35430440]; perfluorooctanoic acid [PMID 22609092]; phenobarbital [PMID 19159669]; quercetin [PMID 21632981]; retinoid [PMID 28886987]; ribonucleotide.
PDIA3 is affected by sodium arsenite [PMID 19822182, 21925251, 28595984, 29459688, 33939924, 34032870]; thapsigargin [PMID 17353921, 35544339]; thimerosal [PMID 27188386]; tunicamycin [PMID 17127020, 29723631]; valproic acid [PMID 23179753, 29154799]; vorinostat [PMID 27188386].
PDIA3 is in a complex with CAPRIN1.